Organism: Homo sapiens
Source: CollecTRI
Content: signed transcription factor to target gene interactions collected from curated and text-mined resources

Repressed targets (4):
- CNN1 (calponin 1): Pavlidis2021; PMID 20511232
- TAGLN (transgelin): Pavlidis2021; PMID 20511232
- ACTA2 (actin alpha 2, smooth muscle): Pavlidis2021; PMID 20511232
- MYH11 (myosin heavy chain 11): Pavlidis2021; PMID 20511232

Transcription factor: HMGXB4 (HMG-box containing 4)
